Curated chemical-gene interactions, Comparative Toxicogenomics Database
Organism: Mus musculus

Interactions in context:
- the compound inhibits the reaction [Dietary Fats results in decreased expression of IRS2 protein] (PMID 36592823)
- the compound inhibits the reaction [Dietary Fats results in decreased expression of PINK1 protein] (PMID 36592823)
- the compound inhibits the reaction [Dietary Fats results in decreased expression of PRKN protein] (PMID 36592823)
- the compound inhibits the reaction [Dietary Fats results in increased expression of SQSTM1 protein] (PMID 36592823)

Effects on cell and tissue processes:
- the compound inhibits the reaction [[Dietary Fats affects cholesterol metabolic process] which results in decreased abundance of Cholesterol, HDL], in Serum (PMID 36592823)
- the compound inhibits the reaction [[Dietary Fats affects cholesterol metabolic process] which results in decreased abundance of Cholesterol, HDL], in Liver (PMID 36592823)
- the compound inhibits the reaction [[Dietary Fats affects cholesterol metabolic process] which results in increased abundance of Cholesterol], in Serum (PMID 36592823)
- the compound inhibits the reaction [[Dietary Fats affects cholesterol metabolic process] which results in increased abundance of Cholesterol], in Liver (PMID 36592823)
- the compound inhibits the reaction [[Dietary Fats affects cholesterol metabolic process] which results in increased abundance of Cholesterol, LDL], in Serum (PMID 36592823)
- the compound inhibits the reaction [[Dietary Fats affects cholesterol metabolic process] which results in increased abundance of Cholesterol, LDL], in Liver (PMID 36592823)
- the compound inhibits the reaction [[Dietary Fats results in increased lipid oxidation] which results in increased abundance of Malondialdehyde], in Serum (PMID 36592823)
- the compound inhibits the reaction [[Dietary Fats affects triglyceride metabolic process] which results in increased abundance of Triglycerides], in Serum (PMID 36592823)
- the compound inhibits the reaction [[Dietary Fats affects triglyceride metabolic process] which results in increased abundance of Triglycerides], in Liver (PMID 36592823)

Compound: qidan (MeSH C526714)
